MNXR118894: reaction in the MetaNetX namespace

Reaction: apigenin 4',7-dimethyl ether (MNXM42330) + a reduced flavin (MNXM728238) + O2 (MNXM735438) = ladanein (MNXM59681) + an oxidized flavin (MNXM729100) + H2O (WATER)
Not balanced or not checked.
Compounds:
- apigenin 4',7-dimethyl ether (MNXM42330; chebi:2769), C17H14O5, charge 0, SMILES COC1=CC=C(C2=CC(=O)C3=C(C=C(OC)C=C3O)O2)C=C1
- a reduced flavin (MNXM728238; chebi:62787), C12H11N4O2*, charge 0, SMILES [*]N1C2=CC(C)=C(C)C=C2NC2=C1NC(=O)NC2=O
- O2 (MNXM735438; chebi:15379), O2, charge 0, SMILES O=O
- ladanein (MNXM59681; chebi:192702), C17H14O6, charge 0, SMILES COC1=CC=C(C2=CC(=O)C3=C(C=C(OC)C(O)=C3O)O2)C=C1
- an oxidized flavin (MNXM729100; chebi:60531), C12H8N4O2*, charge -1, SMILES [*]N1C2=CC(C)=C(C)C=C2N=C2C(=O)[N-]C(=O)N=C21
- H2O (WATER; mnx:WATER), H2O, charge 0, SMILES [H]O[H]
EC numbers: 1.14.14

The same reaction in each source database:
- MetaCyc RXN-14751: apigenin-7,4'-dimethyl ether + dioxygen + a reduced [NADPH-hemoprotein reductase] => ladanein + H2O + an oxidized [NADPH-hemoprotein reductase]
